# Aspartate aminotransferase, mitochondrial (gene GOT2, UniProt P00505, HMDBP00284, locus 16q21); also called FABP-1, FABPpm, Fatty acid-binding protein, Glutamate oxaloacetate transaminase 2, Plasma membrane-associated fatty acid-binding protein, Transaminase A, mAspAT, Kynurenine aminotransferase 4, Kynurenine aminotransferase IV, Kynurenine--oxoglutarate transaminase 4, Kynurenine--oxoglutarate transaminase IV

Organism: Homo sapiens
Type: enzyme
EC: 2.6.1.1, 2.6.1.7
Location: Cell membrane; Mitochondrion matrix
General function: Involved in transferase activity, transferring nitrogenous groups
Specific function: Catalyzes the irreversible transamination of the L-tryptophan metabolite L-kynurenine to form kynurenic acid (KA). Plays a key role in amino acid metabolism. Important for metabolite exchange between mitochondria and cytosol. Facilitates cellular uptake of long-chain free fatty acids.
Domains: Aminotran_1_2 (PF00155)

## Reactions
reaction R00355 (experimental data)
reaction R00694 (experimental data)
reaction R00734 (experimental data)
reaction R00896 (experimental data)
reaction R02433 (experimental data)
reaction R02619 (experimental data)
reaction R05052 (experimental data)

## Associated metabolites
Pyridoxal 5'-phosphate; L-Glutamic acid (PMID 17139284, 17016423, 261660, 10592235); L-Tyrosine; L-Phenylalanine; L-Aspartic acid (PMID 17139284, 17016423, 4404056, 823072, 261660, 10592235); Phenylpyruvic acid; Oxoglutaric acid; Oxalacetic acid; L-Cysteine; 4-Hydroxyphenylpyruvic acid; 3-Sulfinoalanine; 3-Mercaptopyruvic acid; 3-Sulfinylpyruvic acid; Famotidine; Cysteic acid; 3-Sulfopyruvic acid; L-Kynurenine; 4-(2-Aminophenyl)-2,4-dioxobutanoic acid; DL-Glutamate; 4-Hydroxy-L-glutamic acid; D-4-Hydroxy-2-oxoglutarate

## Pathways
2-Hydroxyglutric Aciduria (D And L Form) (SMP00136); 2-Oxocarboxylic acid metabolism (map01210); 4-Hydroxybutyric Aciduria/Succinic Semialdehyde Dehydrogenase Deficiency (SMP00243); Alanine, aspartate and glutamate metabolism (map00250); Arginine and proline metabolism (map00330); Argininemia (SMP00357); Argininosuccinic Aciduria (SMP00003); Carbamoyl Phosphate Synthetase Deficiency (SMP00002); Citrullinemia Type I (SMP00001); Cysteine and methionine metabolism (map00270); Fat digestion and absorption (map04975); Glutamate Metabolism (SMP00072); Glutaminolysis and Cancer (SMP02298); Homocarnosinosis (SMP00385); Hyperinsulinism-Hyperammonemia Syndrome (SMP00339); Malate-Aspartate Shuttle (SMP00129); Ornithine Transcarbamylase Deficiency (OTC Deficiency) (SMP00205); Phenylalanine metabolism (map00360); Phenylalanine, tyrosine and tryptophan biosynthesis (map00400); Succinic semialdehyde dehydrogenase deficiency (SMP00567); Tyrosine metabolism (map00350); Urea Cycle (SMP00059)

## Gene Ontology
Biological process: cellular nitrogen compound metabolic process; response to ethanol; 2-oxoglutarate metabolic process; glutamate metabolic process; aspartate biosynthetic process; aspartate catabolic process; gluconeogenesis; glutamate catabolic process to 2-oxoglutarate; glutamate catabolic process to aspartate; oxaloacetate metabolic process; 4-hydroxyproline catabolic process; cellular amino acid biosynthetic process; fatty acid transport
Cellular component: mitochondrial inner membrane; mitochondrial matrix; plasma membrane
Function: binding; catalytic activity; transferase activity; transferase activity, transferring nitrogenous groups; cofactor binding; pyridoxal phosphate binding; transaminase activity
Molecular function: kynurenine-oxoglutarate transaminase activity; pyridoxal phosphate binding; L-aspartate:2-oxoglutarate aminotransferase activity; L-phenylalanine:2-oxoglutarate aminotransferase activity
Process: metabolic process; cellular metabolic process; biosynthetic process; cellular amino acid and derivative metabolic process; cellular amino acid metabolic process

## References
PMID 15489334, PMID 19608861, PMID 18083107, PMID 15616553, PMID 3207426, PMID 4052435, PMID 9537447, PMID 16212419